Relations of Homo sapiens hydrogenphosphate in Recon X, through Pathway Commons
These relations were computed from reaction records, so a cited paper may support only one of the underlying steps.

hydrogenphosphate is produced from ATP(4-) [PMID 10864948, 17662945]; Diphosphate [PMID 10542310, 15533045, 16300924]; GTP(4-) [PMID 12234496, 12600208]; triphosphate(5-) [PMID 14802382]; water [PMID 12234496, 12600208, 17662945].
hydrogenphosphate is used to produce S-methyl-5-thio-alpha-D-ribose 1-phosphate(2-) [PMID 2543672, 3091600, 6785752, 16000004, 22464254]; adenine [PMID 2543672, 3091600, 6785752, 16000004, 22464254]; alpha-D-glucose 1-phosphate(2-) [PMID 3346228, 4475632, 5810070, 12133002].
hydrogenphosphate reacts with 1-alkyl-2-acetyl-sn-glycerol [PMID 8786821]; 1-phosphatidyl-1D-myo-inositol 3,5-bisphosphate(5-) [PMID 7556092]; 1-phosphatidyl-1D-myo-inositol 5-phosphate(3-) [PMID 7556092, 7567999, 9295334, 9356448, 11756679]; 1-phosphatidyl-1D-myo-inositol(1-) [PMID 7556092, 9367831]; 10-formyltetrahydrofolate(2-) [PMID 12937168, 16171773, 19948730]; 1D-myo-inositol 3,4-bisphosphate [PMID 7556092]; 2'-deoxyadenosine [PMID 6087295, 9305963]; 2'-deoxyguanosine [PMID 1384322, 2104852, 3029074, 6087295, 6771276, 9305963]; 2'-deoxyinosine [PMID 1384322, 2104852, 3029074, 6087295, 6771276, 9305963 and 1 more]; 2'-deoxyuridine [PMID 1590793, 6087295, 7284378, 7488099, 9305963, 11278417 and 3 more]; 2-arachidonoylglycerol [PMID 11641243]; 4-nitrophenolate [PMID 388794, 1730777, 11797369]; 5'-S-methyl-5'-thioadenosine [PMID 2543672, 3091600, 6785752, 16000004, 22464254]; 5-amino-1-(5-phosphonato-D-ribosyl)imidazol-3-ium [PMID 4084560]; 7,8-dihydroneopterin [PMID 1730777]; CDP(3-) [PMID 15652174, 16752921, 17095758]; IDP(3-) [PMID 15652174, 16752921, 17095758]; N(1)-(5-phospho-D-ribosyl)glycinamide(1-); N-carbamoyl-L-aspartate(2-) [PMID 2565865, 8619816]; N-ribosylnicotinamide [PMID 9030766, 14704851]; SAICAR(4-); adenosine [PMID 6087295, 9305963]; carbamoyl phosphate(2-) [PMID 175068, 2893372, 3886433, 4347313, 7248316, 15897806]; cytidine 5'-monophosphate(2-) [PMID 15652174, 16752921, 17095758]; dTDP(3-) [PMID 1320895, 6097526, 6297538].
hydrogenphosphate reacts with dTMP [PMID 15652174, 16752921, 17095758]; dihydroxyacetone [PMID 1730777, 3042787]; glyceraldehyde 3-phosphate(2-) [PMID 10714828]; guanosine [PMID 1384322, 2104852, 3029074, 6087295, 6771276, 9305963]; inosine [PMID 1384322, 2104852, 3029074, 6087295, 6771276, 9305963 and 1 more]; itaconyl-CoA(5-) [PMID 13783048]; lactose [PMID 3109378]; mesaconyl-CoA [PMID 13783048]; succinyl-CoA(5-) [PMID 9765290, 9765291, 10727444, 13181903, 15234968, 15877282 and 2 more]; thymidine [PMID 718961, 1590793, 7028324, 7284378, 9693094, 14725767]; trans-3-methylglutaconyl-CoA(5-) [PMID 11181649, 11406611]; uridine [PMID 7488099, 11278417, 12084455, 12849978, 19291308]; xanthosine [PMID 6087295, 9305963].